MNXR153268: Coprogen Fe-loading reaction (spontaneaous)

Reaction: desferricoprogen + Fe(3+) = 3 H(+) + Coprogen
Mass and charge balanced.
Compounds:
- desferricoprogen (MNXM1107862; chebi:83125), C35H56N6O13, charge 0, SMILES CC(=O)N[C@@H](CCCN(O)C(=O)/C=C(\C)CCO)C(=O)OCC/C(C)=C/C(=O)N(O)CCC[C@@H]1NC(=O)[C@H](CCCN(O)C(=O)/C=C(\C)CCO)NC1=O
- Fe(3+) (MNXM1370984; chebi:29034), Fe, charge 3, SMILES [Fe+3]
- H(+) (MNXM1; mnx:PROTON), H, charge 1, SMILES [H+]
- Coprogen (MNXM726879; biggM:cpgn), C35H53FeN6O13, charge 0, SMILES CC(=O)N[C@@H](CCCN([O-])C(=O)/C=C(\C)CCO)C(=O)OCC/C(C)=C/C(=O)N([O-])CCC[C@@H]1NC(=O)[C@H](CCCN([O-])C(=O)/C=C(\C)CCO)NC1=O.[Fe+3]

The same reaction in each source database:
- BiGG CPGNexs (Coprogen Fe-loading reaction (spontaneaous)): Coprogen = Coprogen unloaded (no Fe(III)) + Iron (Fe3+)
